MNXR153993: Formation of 3-Hydroxy-Sebacoyl Coa

Reaction: (3S)-hydroxydecanedioyl-CoA + H2O2 = decanedioyl-CoA + O2 + H2O
Mass and charge balanced.
Compounds:
- (3S)-hydroxydecanedioyl-CoA (MNXM146014; chebi:76348), C31H47N7O20P3S, charge -5, SMILES CC(C)(COP(=O)([O-])OP(=O)([O-])OC[C@H]1O[C@@H](N2C=NC3=C2N=CN=C3N)[C@H](O)[C@@H]1OP(=O)([O-])[O-])[C@@H](O)C(=O)NCCC(=O)NCCSC(=O)C[C@@H](O)CCCCCCC(=O)[O-]
- H2O2 (MNXM732620; chebi:16240), H2O2, charge 0, SMILES [H]OO[H]
- decanedioyl-CoA (MNXM726242; chebi:76316), C31H47N7O19P3S, charge -5, SMILES CC(C)(COP(=O)([O-])OP(=O)([O-])OC[C@H]1O[C@@H](N2C=NC3=C2N=CN=C3N)[C@H](O)[C@@H]1OP(=O)([O-])[O-])[C@@H](O)C(=O)NCCC(=O)NCCSC(=O)CCCCCCCCC(=O)[O-]
- O2 (MNXM735438; chebi:15379), O2, charge 0, SMILES O=O
- H2O (WATER; mnx:WATER), H2O, charge 0, SMILES [H]O[H]

The same reaction in each source database:
- BiGG 3OHSEBCOAx (Formation of 3-Hydroxy-Sebacoyl Coa): Hydrogen peroxide + 3-Hydroxy-Sebacoyl Coenzyme A = H2O H2O + O2 O2 + Sebacoyl Coenzyme A
